Type: peptide

Targets:
FPR2 [FPR2] (agonist; pKd 5.9; human; PMID 12368905)
FPR2 [Fpr2] (agonist, full agonist; pKd 6.1; rat; PMID 12746227)

Ligand: [125I-Tyr]Ac2-26